Organism: Escherichia coli K-12
Cofactors: Topaquinone, Copper
EC: 1.4.3.21
Copies in the complex: 2

Function
Involved in copper ion binding. The enzyme prefers aromatic over aliphatic amines.

Reactions catalysed
Phenylethylamine + Oxygen + Water => Ammonium + Hydrogen peroxide + Phenylacetaldehyde
Aminoacetone + Oxygen + Water => Hydrogen peroxide + Ammonium + Pyruvaldehyde

Enzyme or complex: copper-containing amine oxidase (Primary amine oxidase, tynA, UniProt P46883)